Host cell stress response as a predictor of COVID-19 infectivity and disease progression
Host cell stress response as a predictor of COVID-19 infectivity and disease progression. Celine Caillet, et al. Front Mol Biosci. 2022;9:938099. PMC9411049, F3

The role of ER chaperones in proteostasis. The ER-localised chaperones have numerous roles in this cellular organelle. (A) ER chaperones enable the translocation of proteins into the ER. Newly synthesized proteins are targeted by the signal recognition particle (SRP) as they emerge from the ribosomes. The SRP-bound protein enters the ER through the Sec61 translocon protein channel and is bound by Hsp70 (Grp78/BiP) inside the ER lumen for active import. (B) Chaperones also facilitate post-translational ER membrane insertion of proteins. (C) The CNX/CRT chaperone system facilitates proper glycosylation of proteins targeted for various cellular compartments. (D) ER chaperones are involved in processing the exit of the proteins via the ERGIC pathway. (E) Proteins that are not properly folded are bound by ERdj5, BiP, and Grp94 in the ER and channelled for degradation by autophagy or through the ERAD pathway in the cytosol.
